Pathway: L-leucine biosynthesis
Organism: Shewanella sp. (strain ANA-3)

Class: Amino-acid biosynthesis

Sub-pathway: L-leucine from 3-methyl-2-oxobutanoate
Step 1 of 4: 2-isopropylmalate synthase, gene leuA (Shewana3_3761), UniProt A0L1R0, EC 2.3.3.13
  3-methyl-2-oxobutanoate + acetyl-CoA + H2O = (2S)-2-isopropylmalate + CoA + H(+) [RHEA:21524]
  Cofactors: Mn(2+)
  Location: Cytoplasm
  Function: Catalyzes the condensation of the acetyl group of acetyl-CoA with 3-methyl-2-oxobutanoate (2-ketoisovalerate) to form 3-carboxy-3-hydroxy-4-methylpentanoate (2-isopropylmalate).
  Evidence for the pathway: by sequence model
Step 2 of 4: 3-isopropylmalate dehydratase large subunit, gene leuC (Shewana3_3759), UniProt A0L1Q8, EC 4.2.1.33
  (2R,3S)-3-isopropylmalate = (2S)-2-isopropylmalate [RHEA:32287]
  Cofactors: [4Fe-4S] cluster
  Function: Catalyzes the isomerization between 2-isopropylmalate and 3-isopropylmalate, via the formation of 2-isopropylmaleate.
  Evidence for the pathway: by sequence model
Step 2 of 4: 3-isopropylmalate dehydratase small subunit, gene leuD (Shewana3_3758), UniProt A0L1Q7, EC 4.2.1.33
  (2R,3S)-3-isopropylmalate = (2S)-2-isopropylmalate [RHEA:32287]
  Function: Catalyzes the isomerization between 2-isopropylmalate and 3-isopropylmalate, via the formation of 2-isopropylmaleate.
  Evidence for the pathway: by sequence model
